Organism: Bos taurus
Type: enzyme
General function: Involved in nucleic acid binding

Associated metabolites:
trans-Aconitic acid; Zinc

Protein: Zinc finger protein LOC509810 (gene LOC509810, UniProt A0JN57, BMDBP01676)